Pathway figure: Adaptation Strategies to Improve the Resistance of Oilseed Crops to Heat Stress Under a Changing Climate: An Overview
Paper: Adaptation Strategies to Improve the Resistance of Oilseed Crops to Heat Stress Under a Changing Climate: An Overview. Muhammad Ahmad, et al. Front Plant Sci. 2021;12:767150. PMC8714756, F6
Possible Homo sapiens genes, matched automatically to the figure's text: CELF3, MECR, CALCR, SLC31A1, CCDC174, ZHX2, ARAF, BRAF, RAF1, TRA-TGC7-1

Caption: Ethylene signaling pathway under heat stress.
